MNXR156490: Lipopolysaccharide with a very long O-antigenconsisting of 15 repeat unitsgroup O:28ac export

Reaction: Extracellular lipopolysaccharide group O:28ac with a very long O antigen polysaccharide (MNXM1092104) [side 1] = Extracellular lipopolysaccharide group O:28ac with a very long O antigen polysaccharide (MNXM1092104) [side 2]
Mass and charge balanced. Transport between compartments.
Compounds:
- Extracellular lipopolysaccharide group O:28ac with a very long O antigen polysaccharide (MNXM1092104; biggM:LPS28ac_VL)

The same reaction in each source database:
- BiGG EX_LPS28ac_VL_e (Lipopolysaccharide with a very long O-antigenconsisting of 15 repeat unitsgroup O:28ac export): Extracellular lipopolysaccharide group O:28ac with a very long O antigen polysaccharide [model boundary] = Extracellular lipopolysaccharide group O:28ac with a very long O antigen polysaccharide [extracellular]
- BiGG LPS28acTVL (Lipopolysaccharide with very long O-antigen consisting of 100 repeat units group O:28ac lpt translocase via ATP binding cassette): Extracellular lipopolysaccharide group O:28ac with a very long O antigen polysaccharide [extracellular] = Extracellular lipopolysaccharide group O:28ac with a very long O antigen polysaccharide [periplasm]
